Membrane Lipid Metabolism in an organism that the file does not name
Subsystem of Published model iMA945, a genome-scale metabolic model of an organism that the file does not name. It holds 23 reactions.
The model file names no subsystems; reactions are grouped by the subsystem or pathway that their identifiers have in BiGG, VMH, KEGG or MetaCyc, so a group may be only a fragment of its pathway.

reaction | equation | compartment | EC | gene rule | PMID
ECOAH1: 3-hydroxyacyl-CoA dehydratase (3-hydroxybutanoyl-CoA) | 3hbcoa <-> b2coa + h2o | cytoplasm | 4.2.1.150, 4.2.1.17, 4.2.1.55 | - | -
ECOAH2: 3-hydroxyacyl-CoA dehydratase (3-hydroxyhexanoyl-CoA) | 3hhcoa <-> h2o + hx2coa | cytoplasm | 4.2.1.17, 4.2.1.74 | - | -
ECOAH3: 3-hydroxyacyl-CoA dehydratase (3-hydroxyoctanoyl-CoA) | 3hocoa <-> h2o + oc2coa | cytoplasm | 4.2.1.17, 4.2.1.74 | - | -
ECOAH4: 3-hydroxyacyl-CoA dehydratase (3-hydroxydecanoyl-CoA) | 3hdcoa <-> dc2coa + h2o | cytoplasm | 4.2.1.17, 4.2.1.74 | - | -
ECOAH5: 3-hydroxyacyl-CoA dehydratase (3-hydroxydodecanoyl-CoA) | 3hddcoa <-> dd2coa + h2o | cytoplasm | 4.2.1.17, 4.2.1.74 | - | -
ECOAH6: 3-hydroxyacyl-CoA dehydratase (3-hydroxytetradecanoyl-CoA) | 3htdcoa <-> h2o + td2coa | cytoplasm | 4.2.1.17, 4.2.1.74 | - | -
ECOAH7: 3-hydroxyacyl-CoA dehydratase (3-hydroxyhexadecanoyl-CoA) | 3hhdcoa <-> h2o + hdd2coa | cytoplasm | 4.2.1.17, 4.2.1.74 | - | -
ECOAH8: 3-hydroxyacyl-CoA dehydratase (3-hydroxyoctadecanoyl-CoA) | 3hodcoa <-> h2o + od2coa | cytoplasm | 4.2.1.134, 4.2.1.17 | - | -
HACD1i: 3-hydroxyacyl-CoA dehydrogenase (acetoacetyl-CoA) | 3hbcoa + nad -> aacoa + h + nadh | cytoplasm | 1.1.1.35 | - | -
KAT1: 3-ketoacyl-CoA thiolase | aacoa + coa -> 2 accoa | cytoplasm | 2.3.1.9 | - | -
ACCOAC: acetyl-CoA carboxylase | accoa + atp + hco3 -> adp + h + malcoa + pi | cytoplasm | 6.4.1.2 | - | -
MCOATA: Malonyl-CoA-ACP transacylase | ACP + malcoa <-> coa + malACP | cytoplasm | 2.3.1.-, 2.3.1.0, 2.3.1.39 | - | -
KAS14: beta-ketoacyl-ACP synthase | acACP + h + malACP -> ACP + actACP + co2 | cytoplasm | 2.3.1.-, 2.3.1.179, 2.3.1.180 | - | -
ACOATA: Acetyl-CoA ACP transacylase | ACP + accoa <-> acACP + coa | cytoplasm | 2.3.1.-, 2.3.1.179, 2.3.1.180 | - | -
KAS15: beta-ketoacyl-ACP synthase (2) | accoa + h + malACP -> actACP + co2 + coa | cytoplasm | 2.3.1.180 | - | -
MACPD: Malonyl-ACP decarboxylase | h + malACP -> acACP + co2 | cytoplasm | 2.3.1, 4.1.1.87 | - | -
HACD2i: 3-hydroxyacyl-CoA dehydrogenase (3-oxohexanoyl-CoA) | 3hhcoa + nad -> 3ohcoa + h + nadh | cytoplasm | 1.1.1.211, 1.1.1.35 | - | -
HACD3i: 3-hydroxyacyl-CoA dehydrogenase (3-oxooctanoyl-CoA) | 3hocoa + nad -> 3oocoa + h + nadh | cytoplasm | 1.1.1.211, 1.1.1.35 | - | -
HACD4i: 3-hydroxyacyl-CoA dehydrogenase (3-oxodecanoyl-CoA) | 3hdcoa + nad -> 3odcoa + h + nadh | cytoplasm | 1.1.1.211, 1.1.1.35 | - | -
HACD5i: 3-hydroxyacyl-CoA dehydrogenase (3-oxododecanoyl-CoA) | 3hddcoa + nad -> 3oddcoa + h + nadh | cytoplasm | 1.1.1.211, 1.1.1.35 | - | -
HACD6i: 3-hydroxyacyl-CoA dehydrogenase (3-oxotetradecanoyl-CoA) | 3htdcoa + nad -> 3otdcoa + h + nadh | cytoplasm | 1.1.1.211, 1.1.1.35 | - | -
HACD7i: 3-hydroxyacyl-CoA dehydrogenase (3-oxohexadecanoyl-CoA) | 3hhdcoa + nad -> 3ohdcoa + h + nadh | cytoplasm | 1.1.1.211, 1.1.1.35 | - | -
HACD8i: 3-hydroxyacyl-CoA dehydrogenase (3-oxooctadecanoyl-CoA) | 3hodcoa + nad -> 3oodcoa + h + nadh | cytoplasm | 1.1.1.35 | - | -